Organism: Saccharomyces cerevisiae S288C

Components:
SSM4 (ERAD-associated E3 ubiquitin-protein ligase DOA10, UniProt P40318)
UBX2 (UBX domain-containing protein 2, UniProt Q04228)

EC: 2.3.2.27
Evidence: physical interaction evidence used in manual assertion (ECO:0000353); intact:EBI-1008451

Complex: Doa10 E3 ubiquitin ligase complex
Complex Portal accession: CPX-3074
Also called: Doa10p ubiquitin ligase complex

Transmembrane E3 ubiquitin ligase complex involved in the endoplasmic reticulum-associated degradation (ERAD) pathway, directing misfolded proteins to proteasomal degradation. Required for ERAD-C subpathway which degrades proteins with misfolded cytoplasmic domains. The Doa10 core complex acts together with the E2 ubiquitin conjugating enzymes Ubc6 (P33296) and Cue1-Ubc7 (CPX-2948) and also the Cdc48p-Npl4p-Ufd1p AAA ATPase complex (CPX-2946).

Gene Ontology: Doa10p ubiquitin ligase complex (GO:0000837); ubiquitin-protein transferase activity (GO:0004842); ERAD pathway (GO:0036503)